Models of Merlin-dependent membrane receptor distribution in flies and mammalian cells
Merlin and the ERM proteins – regulators of receptor distribution and signaling at the cell cortex. Andrea I. McClatchey, et al. Trends Cell Biol. ;19(5):198-206. PMC2796113, Figure 2

Models of Merlin-dependent membrane receptor distribution in flies and mammalian cells. Studies in flies and mammals both conclude that Merlin can control the surface abundance or distribution of EGFR (and other receptors in flies), but they seem to reach differing conclusions as to the proximal effect of Merlin on EGFR. (a) In flies, loss of Merlin and the related tumor suppressor Expanded yield increased surface abundance of and signaling from EGFR, suggesting that Merlin might normally promote receptor clearance (endocytosis and degradation) or inhibit receptor recycling. (b) In mammalian cells, loss of Merlin yields persistent EGFR internalization and signaling at high cell density, which does not occur in confluent wild-type cells, indicating that Merlin normally prevents EGFR endocytosis and signaling upon cell:cell contact. NHERF-1 is required for Merlin–EGFR interaction in mammalian cells. Merlin also complexes with both EGFR and E-cadherin upon cell:cell contact, which could facilitate the establishment of stable adherens junctions. We believe that the apparently contradictory conclusions of the fly and mammalian studies can be reconciled through the model shown in Figure 2c. This model posits that the primary function of Merlin is to direct EGFR to a specific membrane compartment from which it is poised to use a particular endocytic pathway.

Possible Homo sapiens genes, matched automatically to the figure's text: NF2, EGFR, NHERF1, EGF
